Artemotil (INN)
KEGG drug D07361
Also called: Arteether

## Properties
Formula: C17H28O5
Exact mass: 312.1937
Mol weight: 312.40

## Efficacy
Antimalarial

## Classification
Anatomical Therapeutic Chemical (ATC) classification > P ANTIPARASITIC PRODUCTS, INSECTICIDES AND REPELLENTS > P01 ANTIPROTOZOALS > P01B ANTIMALARIALS > P01BE Artemisinin and derivatives, plain > P01BE04 Artemotil
Antimicrobials > Antiparasitics > Antmalarials > Artemisinin and derivatives

## Comment
Artemisinin derivative
ATC code: P01BE04

## Cross-references
CAS: 75887-54-6
PubChem: 51091698
LigandBox: D07361
J-GLOBAL: J362.163D
